Bordbar2011_TissueSpecific-Hepatocyte_MetabolicNetwork (BioModels MODEL1111070001): Cholesterol Biosynthesis
Organism: Homo sapiens
36 reactions and 32 genes.

- Ethanol + NADP+ => Acetaldehyde + H+ + NADPH in the cytoplasm. alcohol dehydrogenase (ethanol, NADP), forward reaction, encoded by NM_006066.2 or NM_153326.1.
- Cholesterol [cytoplasm] <=> Cholesterol [endoplasmic_reticulum]. Cholesterol transport, endoplasmic reticulum, no gene assigned.
- Dimethylallyl diphosphate + Isopentenyl diphosphate => Geranyl diphosphate + Diphosphate in the cytoplasm. dimethylallyltranstransferase (EC 2.5.1.1), encoded by NM_002004.2.
- Geranyl diphosphate + Isopentenyl diphosphate => Farnesyl diphosphate + Diphosphate in the cytoplasm. geranyltranstransferase (EC 2.5.1.10), encoded by NM_002004.2.
- Farnesyl diphosphate [cytoplasm] <=> Farnesyl diphosphate [endoplasmic_reticulum]. Farnesyl diphosphate transport, no gene assigned.
- 2 Farnesyl diphosphate + H+ + NADPH => NADP+ + 2 Diphosphate + Squalene in the endoplasmic_reticulum. Squalene synthase, endoplasmic reticulum, encoded by NM_004462.3.
- H+ + NADPH + O2 + Squalene => (S)-Squalene-2,3-epoxide + H2O + NADP+ in the endoplasmic_reticulum. Squalene epoxidase, endoplasmic reticular, encoded by NM_003129.3.
- (S)-Squalene-2,3-epoxide => Lanosterol in the endoplasmic_reticulum. lanosterol synthase, endoplasmic reticulum, encoded by NM_001001438.1 or NM_002340.3.
- 2 H+ + Lanosterol + 3 NADPH + 3 O2 => 4,4-dimethylcholesta-8,14,24-trienol + Formate + 4 H2O + 3 NADP+ in the endoplasmic_reticulum. cytochrome P450 lanosterol 14-alpha-demethylase, encoded by NM_000786.2.
- 4,4-dimethylcholesta-8,14,24-trienol + H+ + NADPH => 4,4-dimethylzymosterol + NADP+ in the endoplasmic_reticulum. C-14 sterol reductase, endoplasmic reticulum, encoded by NM_003273.1.
- 4,4-dimethylzymosterol + 2 H+ + 3 NADPH + 3 O2 => 4-Methylzymosterol intermediate 1 + 4 H2O + 3 NADP+ in the endoplasmic_reticulum. C-4 sterol methyl oxidase (4,4-dimethylzymosterol), endoplasmic reticulum, encoded by NM_001017369.1 or NM_006745.3.
- 4-Methylzymosterol intermediate 1 + NAD+ => 4-Methylzymosterol intermediate 2 + CO2 + NADH in the endoplasmic_reticulum. C-3 sterol dehydrogenase NADH, (4-methylzymosterol), encoded by NM_015922.1.
- 4-Methylzymosterol intermediate 2 + NAD+ + O2 => CO2 + H+ + NADH + zymosterone in the endoplasmic_reticulum. C-4 methyl sterol oxidase NADH, encoded by NM_006745.3 or NM_001017369.1.
- H+ + NADPH + zymosterone => NADP+ + Zymosterol in the endoplasmic_reticulum. C-3 sterol keto reductase (zymosterol), endoplasmic reticulum, encoded by NM_002153.1 or NM_016371.2 or NM_016142.1 or NM_003725.2.
- Zymosterol <=> 5alpha-Cholesta-7,24-dien-3beta-ol in the endoplasmic_reticulum. cholestenol delta-isomerase, encoded by NM_006579.1.
- 5alpha-Cholesta-7,24-dien-3beta-ol + H+ + NADPH + O2 => 7-Dehydrodesmosterol + 2 H2O + NADP+ in the endoplasmic_reticulum. Lathosterol oxidase, encoded by NM_006918.3 or NM_001024956.1.
- 7-Dehydrodesmosterol + H+ + NADPH => Desmosterol + NADP+ in the endoplasmic_reticulum. 7-dehydrocholesterol reductase, encoded by NM_001360.1.
- Desmosterol + H+ + NADPH => Cholesterol + NADP+ in the endoplasmic_reticulum. delta24-sterol reductase, encoded by NM_014762.2.
- 5alpha-Cholesta-7,24-dien-3beta-ol + H+ + NADPH => Lathosterol + NADP+ in the endoplasmic_reticulum. delta24-sterol reductase, encoded by NM_014762.2.
- Zymostenol <=> Lathosterol in the endoplasmic_reticulum. 3-beta-hydroxysteroid-delta(8),delta(7)-isomerase, encoded by NM_006579.1.
- H+ + Lathosterol + NADH + O2 => 7-Dehydrocholesterol + 2 H2O + NAD+ in the endoplasmic_reticulum. lathosterol oxidase (NAD), endoplasmic reticulum, encoded by NM_006918.3 or NM_001024956.1.
- 7-Dehydrocholesterol + H+ + NADPH => Cholesterol + NADP+ in the endoplasmic_reticulum. 7-dehydrocholesterol reductase, encoded by NM_001360.1.
- H+ + Lathosterol + NADPH + O2 => 7-Dehydrocholesterol + 2 H2O + NADP+ in the endoplasmic_reticulum. lathosterol oxidase (NADP), endoplasmic reticulum, encoded by NM_006918.3 or NM_001024956.1.
- H+ + NADPH + Zymosterol => NADP+ + Zymostenol in the endoplasmic_reticulum. delta24-sterol reductase, encoded by NM_014762.2.
- 4-Methylzymosterol intermediate 2 + NADP+ + O2 => CO2 + H+ + NADPH + zymosterone in the endoplasmic_reticulum. C-4 methyl sterol oxidase NADPH, encoded by NM_006745.3 or NM_001017369.1.
- 4-Methylzymosterol intermediate 1 + NADP+ => 4-Methylzymosterol intermediate 2 + CO2 + NADPH in the endoplasmic_reticulum. C-3 sterol dehydrogenase NADPH, (4-methylzymosterol), encoded by NM_015922.1.
- Formate [cytoplasm] <=> Formate [endoplasmic_reticulum]. formate transport via diffusion, no gene assigned.
- CoA + (R)-Mevalonate + 2 NADP+ <=> 2 H+ + Hydroxymethylglutaryl-CoA + 2 NADPH in the cytoplasm. Hydroxymethylglutaryl CoA reductase (EC 1.1.1.34), encoded by NM_000859.1.
- Acetoacetyl-CoA + Acetyl-CoA + H2O => CoA + H+ + Hydroxymethylglutaryl-CoA in the cytoplasm. Hydroxymethylglutaryl CoA synthase, encoded by NM_001098272.1 or NM_002130.4.
- ATP + (R)-Mevalonate => (R)-5-Phosphomevalonate + ADP + H+ in the peroxisome. mevalonate kinase (atp), encoded by NM_000431.1.
- (R)-5-Phosphomevalonate + ATP <=> (R)-5-Diphosphomevalonate + ADP in the peroxisome. phosphomevalonate kinase, reversible, peroxisome, encoded by NM_006556.2.
- (R)-5-Diphosphomevalonate + ATP => ADP + CO2 + Isopentenyl diphosphate + Phosphate in the peroxisome. diphosphomevalonate decarboxylase, no gene assigned.
- Isopentenyl diphosphate <=> Dimethylallyl diphosphate in the peroxisome. isopentenyl-diphosphate D-isomerase, peroxisomal, encoded by NM_033261.2 or NM_004508.2.
- O2 [cytoplasm] <=> O2 [endoplasmic_reticulum]. O2 endoplamic reticulum transport, no gene assigned.
- Acetoacetyl-CoA + Acetyl-CoA + H2O => CoA + H+ + Hydroxymethylglutaryl-CoA in the mitochondrion. Hydroxymethylglutaryl CoA synthase (ir), encoded by NM_005518.2.
- Hydroxymethylglutaryl-CoA => Acetoacetate + Acetyl-CoA in the mitochondrion. hydroxymethylglutaryl-CoA lyase, mitochondrial (EC 4.1.3.4), encoded by NM_001042406.1 or NM_000191.2 or NM_019036.1.